succinyl-CoA:3-oxoadipate CoA-transferase
KEGG reaction R02990

[Equation]
Succinyl-CoA + 3-Oxoadipate <=> Succinate + 3-Oxoadipyl-CoA

[Compounds]
* Succinate (C00042, C4H6O4)
* Succinyl-CoA (C00091, C25H40N7O19P3S)
* 3-Oxoadipate (C00846, C6H8O5)
* 3-Oxoadipyl-CoA (C02232, C27H42N7O20P3S)

[Substrate-product pairs]
* Succinate / Succinyl-CoA (RC00014)
* 3-Oxoadipate / 3-Oxoadipyl-CoA (RC00014)

[Pathways]
* Benzoate degradation (map00362)
* Metabolic pathways (map01100)
* Microbial metabolism in diverse environments (map01120)

[Enzymes]
* 3-oxoadipate CoA-transferase (EC 2.8.3.6)

[Orthologs]
* 3-oxoadipate CoA-transferase, alpha subunit (pcaI, K01031)
* 3-oxoadipate CoA-transferase, beta subunit (pcaJ, K01032)

[Cross-references]
* RHEA: 12051
